11beta-Hydroxytestosterone (cpd18056) in ModelSEED biochemistry

formula C19H28O3, charge 0; SMILES C[C@]12C[C@H](O)[C@H]3[C@@H](CC=C4CC(=O)CC[C@@]43C)[C@@H]1CC[C@@H]2O; InChIKey MASDYNNYEFHGTG-SLMGBJJTSA-N

Synonyms: (11beta,17beta)-11,17-dihydroxyandrost-4-en-3-one; 11-Hydroxytestosterone; 11OHT; 11beta,17beta-Dihydroxy-4-androsten-3-one; 11beta,17beta-dihydroxyandrost-4-ene-3-one

KEGG C18075; MetaCyc CPD-23965; ChEBI 81481

Formed in:
- O2 + Testosterone + reduced [NADPH--hemoprotein reductase] <=> H2O + H+ + 11beta-Hydroxytestosterone + oxidized [NADPH--hemoprotein reductase] (rxn53500)
- O2 + 2 H+ + Testosterone + 2 Reduced-adrenal-ferredoxins <=> H2O + 11beta-Hydroxytestosterone + 2 Oxidized-adrenal-ferredoxins (rxn58979)
- NADP + 11beta-hydroxydihydrotestosterone <=> NADPH + H+ + 11beta-Hydroxytestosterone (rxn60514)
Consumed in:
- NAD + 11beta-Hydroxytestosterone <=> NADH + H+ + 4-Androsten-11beta-ol-3,17-dione (rxn14007, EC 1.1.1.62)
- NADP + 11beta-Hydroxytestosterone <=> NADPH + H+ + 4-Androsten-11beta-ol-3,17-dione (rxn14276, EC 1.1.1.62)
- NAD + 11beta-Hydroxytestosterone <=> NADH + H+ + 11-Keto-testosterone (rxn56699)
- NADP + 11beta-Hydroxytestosterone <=> NADPH + H+ + 11-Keto-testosterone (rxn60055)